MNXR153488: FADFMN antiport

Reaction: FMN (MNXM1364147) [side 1] + FAD (MNXM1364149) [side 2] = FMN (MNXM1364147) [side 2] + FAD (MNXM1364149) [side 1]
Mass and charge balanced. Transport between compartments.
Compounds:
- FMN (MNXM1364147; chebi:17621), C17H21N4O9P, charge 0, SMILES CC1=C(C)C=C2C(=C1)N=C1C(=O)NC(=O)N=C1N2C[C@H](O)[C@H](O)[C@H](O)COP(=O)(O)O
- FAD (MNXM1364149; chebi:57692), C27H33N9O15P2, charge 0, SMILES CC1=CC2=C(C=C1C)N(C[C@H](O)[C@H](O)[C@H](O)COP(=O)(O)OP(=O)(O)OC[C@H]1O[C@@H](N3C=NC4=C3N=CN=C4N)[C@H](O)[C@@H]1O)C1=NC(=O)NC(=O)C1=N2

The same reaction in each source database:
- BiGG FADFMNtm (FADFMN antiport): FMN C17H19N4O9P [cytosol] + Flavin adenine dinucleotide oxidized [mitochondrion] = Flavin adenine dinucleotide oxidized [cytosol] + FMN C17H19N4O9P [mitochondrion]
- ModelSEED rxn09755 (Mitochondrial FAD carrier protein FLX1; FAD carrier protein FLX1; FAD/FMN antiport; FLX1): FAD [inside] + FMN [outside] = FAD [outside] + FMN [inside]
